Beta-Galactofuranosides (cpd22454) in ModelSEED biochemistry

formula C6H11O6R, charge 0; SMILES *O[C@@H]1OC([C@H](O)CO)[C@H](O)[C@H]1O

Synonyms: a beta-D-galactofuranoside

MetaCyc Beta-Galactofuranosides

Consumed in:
- H2O + Beta-Galactofuranosides <=> beta D-Galactose + RH (rxn17926, EC 3.2.1.146)
- H2O + Beta-Galactofuranosides <=> Galactose + Non-Galactosylated-Galactose-Acceptors (rxn41157, EC 3.2.1.146)